Text mining of the figure suggests these Homo sapiens genes: EWSR1, CXCR6, DDIT3, FLI1

Caption: Activation of various oncogenic proteins in mesenchymal stem cells (MSCs) can induce malignant transformation. (a) Introduction of various oncogenic proteins (FLI‐1/EWS, FUS/CHOP, and synovial sarcoma translocated protein [SYT‐SSX1]) into MSCs may cause transformation of these cells into malignant sarcoma cells. (b) C‐X‐C motif chemokine receptor 6 (CXCR6) signaling pathway stimulates the transformation of MSCs into cancer‐associated fibroblasts. (c) Cell fusion between MSCs and gastric mucosal cells under Helicobacter pylori infection increases the risk of developing gastric carcinoma.
Paper: Double‐edged sword of mesenchymal stem cells: Cancer‐promoting versus therapeutic potential. Hwa‐Yong Lee, et al. Cancer Sci. 2017 Oct;108(10):1939-1946. PMC5623746, F1
Pathway figure: Activation of various oncogenic proteins in mesenchymal stem cells (MSCs) can induce malignant transformation
